Ortholog: U6 snRNA-associated Sm-like protein LSm7
KEGG ortholog K12626
Symbol: LSM7

[Pathways]
* RNA degradation (map03018)
* Spliceosome (map03040)

[Diseases]
* Leukodystrophy and cerebellar atrophy (H02983)

[Functional classification]
* KEGG Orthology (KO) > Brite Hierarchies > Protein families: genetic information processing > Messenger RNA biogenesis
* KEGG Orthology (KO) > Brite Hierarchies > Protein families: genetic information processing > Spliceosome
* Messenger RNA biogenesis > Eukaryotic type > mRNA surveillance and transport factors > mRNA cycle factors > P-body specific factors
* Messenger RNA biogenesis > Eukaryotic type > mRNA degradation factors > 5'-3' decay > Lsm complex
* Spliceosome > Complex B > U4/U6.U5 tri-snRNP components > LSm proteins

[Genes in model organisms]
* Homo sapiens (human): LSM7
* Mus musculus (house mouse): Lsm7
* Drosophila melanogaster (fruit fly): LSm7
* Caenorhabditis elegans (nematode): lsm-7
* Saccharomyces cerevisiae (budding yeast): LSM7
* Arabidopsis thaliana (thale cress): EMB2816
* Rattus norvegicus (rat): Lsm7l1, Lsm7
* Danio rerio (zebrafish): lsm7
* Schizosaccharomyces pombe (fission yeast): lsm7
* Oryza sativa japonica (Japanese rice): 4344803

[Cross-references]
* COG: COG1958

[References]
* Kufel J et al. Nuclear pre-mRNA decapping and 5' degradation in yeast require the Lsm2-8p complex. Mol Cell Biol 24:9646-57 (2004) doi:10.1128/MCB.24.21.9646-9657.2004
